Subunit: TTC21B
Organism: Homo sapiens

Complexes listed under this subunit:
- TTC21B, IFT43, IFT122, WDR35 [PDB; PDB:8bbe]
- Intraflagellar transport complex A: TTC21B, WDR19, IFT140, IFT122, WDR35 [CORUM; PMID 20889716]
- Intraflagellar transport complex A: TTC21B, WDR19, IFT43, IFT140, IFT122, WDR35 [ComplexPortal, PDB; PMID 27806291, 23945166, 29272450, 14755292, 26498262, 22118932; PDB:8bbg, PDB:8fgw]